Automatic matches of the figure's words to Homo sapiens gene names (unchecked): FOXC1, FOXC2, SOX7, SOX18, HEYL, HEY1, HEY2, NRP2, EPHB4, PROX1
Automatic matches of the figure's words to Mus musculus gene names (unchecked): Foxc1, Foxc2, Sox7, Sox18, Heyl, Hey1, Hey2, gri, Nrp2, Nrp, Ephb4, Prox1

Caption: A model for the proposed molecular pathways in arterial, venous and lymphatic specification in a developing embryo. Schematics on the left portion of the figure illustrate anatomic correlates of the molecular pathways described in the central flow diagram. The bars on the right portion of the figure highlight developmental correlates to the molecular pathways. Shh expression in the notchochord triggers VEGF expression by the somites and creation of a VEGF gradient. High levels of VEGF activate PLCγ and induce arterial specification by activating the MEK/ERK pathway through the VEGFR1-NRP1 receptor complex, and the PI3K/AKT pathway in cells residing further ventral. Arterial specification proceeds with activation of Foxc1/2 and Notch signaling, inducing ephrinB2 and Nrp-1expression. Nrp-1 creates a positive feedback loop by acting as co-receptor for VEGF. Venous specification occurs when ERK is suppressed, and COUP-TFII induced, by AKT. COUP-TFII inhibits arterial specification by down-regulating Notch and Nrp-1, allowing expression of venous-specific markers including Nrp-2. A subpopulation of venous EC subsequently express Sox18 and Prox1, resulting in lymphatic EC specification. The upper schematic highlights the migration of angioblasts and subsequent development, directed by VEGF concentrations, of the DA and PCV; the middle schematic the importance of activation of the Notch pathway by cleavage and nuclear translocation of the cytoplasmic domain of the receptor; and the lower schematic the requirement of cell-to-cell communication via ephrin-Eph receptor kinases in maintaining arterial/venous discrimination. T, neural tube; M, lateral mesoderm; S, somite; N, notochord; ICM, inner cell mass. Full details are found in the text.
Paper: ENDOTHELIAL DIFFERENTIATION: MOLECULAR MECHANISMS OF SPECIFICATION AND HETEROGENEITY. G. Brandon Atkins, et al. Arterioscler Thromb Vasc Biol. ;31(7):1476-1484. PMC3134408, F1
Pathway figure: Proposed molecular pathways in arterial, venous and lymphatic specification in a developing embryo
